Actinorhodin-Intermediate-4 (cpd36704) in ModelSEED biochemistry

formula C30H38N3O13PR2S, charge 0; SMILES *[NH2+][C@@H](COP(=O)([O-])OCC(C)(C)[C@@H](O)C(=O)NCCC(=O)NCCSC(=O)CC(=O)Cc1cc2cccc(O)c2c(O)c1C(C)=O)C(*)=O

Synonyms: 4-(3'-acetyl-5'-hydroxy-4'-oxo-1',4'-dihydronapthalen-2'-yl)-3-oxobutanoate-[PKS-acp]

MetaCyc Actinorhodin-Intermediate-4

Formed in:
- Actinorhodin-Intermediate-3 <=> H2O + Actinorhodin-Intermediate-4 (rxn43184)
Consumed in:
- H2O + Actinorhodin-Intermediate-4 <=> H+ + 4-(3'-acetyl-5'-hydroxy-4'-oxo-1',4'-dihydronapthalen-2'-yl)-3-oxobutanoate + Polyketide-ACP-Proteins (rxn41906)